Candidate Homo sapiens genes, from OCR of the figure and alias matching: CES2, UGT2B7, UGT1A8, UGT1A7, UGT1A10, ABCC2, UGT1A9, CYP2C8, CYP3A4, CYP3A5, IMPDH2, IMPDH1, MAG

Caption: The pharmacokinetic and pharmacodynamics pathways for mycophenolate mofetil. Genetic variation in these pathways can lead to differential drug phenotypes. An interactive version of this pathway can be found at https://www.pharmgkb.org/pathway/PA165964832. Used with permission of PharmGKB. Abbreviations: CES, carboxylesterases; GMP, guanosine monophosphate; IMP, inosine monophosphate; IMPDH, inosinemonophosphate dehydrogenase; MPA, mycophenolic acid; MMF, mycophenolate mofetil; UGT, UDP glucuronosyl transferase.
Paper: Pharmacogenomics in Dermatology: Tools for understanding gene-drug associations. Roxana Daneshjou, et al. Semin Cutan Med Surg. 2019 Mar 1;38(1):E19-E24. PMC6681802, F1
Pathway figure: Pharmacokinetic and pharmacodynamics pathways for mycophenolate mofetil
